TRNA-queuosine biosynthesis in Vibrio vulnificus (strain YJ016)

Class: tRNA modification

Member: S-adenosylmethionine:tRNA ribosyltransferase-isomerase, gene queA (VV0745), UniProt Q7MNH2, EC 2.4.99.17
  7-aminomethyl-7-carbaguanosine(34) in tRNA + S-adenosyl-L-methionine = epoxyqueuosine(34) in tRNA + adenine + L-methionine + 2 H(+) [RHEA:32155]
  Location: Cytoplasm
  Function: Transfers and isomerizes the ribose moiety from AdoMet to the 7-aminomethyl group of 7-deazaguanine (preQ1-tRNA) to give epoxyqueuosine (oQ-tRNA).
  Evidence for the pathway: by sequence model
Member: NADPH-dependent 7-cyano-7-deazaguanine reductase, gene queF (VV0887), UniProt Q7MN30, EC 1.7.1.13
  7-aminomethyl-7-carbaguanine + 2 NADP(+) = 7-cyano-7-carbaguanine + 2 NADPH + 3 H(+) [RHEA:13409]
  Location: Cytoplasm
  Function: Catalyzes the NADPH-dependent reduction of 7-cyano-7-deazaguanine (preQ0) to 7-aminomethyl-7-deazaguanine (preQ1).
  Evidence for the pathway: by sequence model
Member: Queuine tRNA-ribosyltransferase, gene tgt (VV0746), UniProt Q7MNH1, EC 2.4.2.29
  7-aminomethyl-7-carbaguanine + guanosine(34) in tRNA = 7-aminomethyl-7-carbaguanosine(34) in tRNA + guanine [RHEA:24104]
  Cofactors: Zn(2+)
  Evidence for the pathway: by sequence model
